diisopropyl-fluorophosphatase
Rhea reaction RHEA:24100

Enzyme classification: EC 3.8.2.2, diisopropyl-fluorophosphatase
Equation: diisopropyl fluorophosphate + H2O = diisopropyl phosphate + fluoride + 2 H(+)
Left side:
- diisopropyl fluorophosphate: CHEBI:17941; formula C6H14FO3P, charge 0; SMILES CC(C)OP(=O)(F)OC(C)C
- H2O [water]: CHEBI:15377; formula H2O, charge 0; SMILES O
Right side:
- diisopropyl phosphate [diisopropyl phosphate(1−)]: CHEBI:57896; formula C6H14O4P, charge -1; SMILES CC(C)OP(=O)([O-])OC(C)C
- fluoride: CHEBI:17051; formula F, charge -1; SMILES [F-]
- 2 x H(+) [hydron]: CHEBI:15378; formula H, charge 1; SMILES [H+]
Reaction SMILES (left to right): CC(C)OP(=O)(F)OC(C)C.[H]O[H]>>CC(C)OP(=O)([O-])OC(C)C.[F-].[H+].[H+]
Status: approved, chemically balanced.
Gene Ontology function: GO:0047862 diisopropyl-fluorophosphatase activity
Cross-references: MetaCyc DIISOPROPYL-FLUOROPHOSPHATASE-RXN; KEGG R01533

Enzymes curated in Swiss-Prot (3 proteins, 3 organisms):
- Loligo vulgaris (Common European squid): Diisopropyl-fluorophosphatase (Q7SIG4; experimental; PMID:11171055, PMID:11295437)
- Alteromonas sp: pepQ, Xaa-Pro dipeptidase (Q44238)
- Pseudoalteromonas haloplanktis (Alteromonas haloplanktis): pepQ, Xaa-Pro dipeptidase (P77814)

Literature: PMID:11171055, PMID:11295437
